CCNB2 (Homo sapiens): relations recorded in Comparative Toxicogenomics Database
Gene-to-gene relations here were derived automatically, often by joining two papers through a shared chemical. They need not mean that one gene acts on the other.

CCNB2 has its expression controlled by CYP3A4 [PMID 33884520]; IGF1R [PMID 23094148]; INS [PMID 28628672]; NOG [PMID 27188386]; TP53 [PMID 15016801].
CCNB2 has its state changed by AQP7 [PMID 11972053, 32406909]; AQP9 [PMID 11972053, 19341753, 32406909]; AS3MT [PMID 28537708, 32406909]; CTSL [PMID 23968587, 32406909]; GSTO1 [PMID 16930657, 32406909]; PNP [PMID 12928150, 19248796, 32406909]; SLCO1B1 [PMID 16479312, 32406909].
CCNB2 is affected by 17beta-estradiol [PMID 15897899, 16474171, 19167446, 20826375, 21980073, 23094148 and 7 more]; 2,3,7,8-tetrachlorodibenzodioxine [PMID 11007951, 22298810]; 2,3-dimethoxynaphthalene-1,4-dione [PMID 17547211, 19031421]; 2-palmitoylglycerol [PMID 37199045]; 3,3',4,4'-tetrachlorobiphenyl [PMID 20638727]; 3-isobutyl-1-methyl-7H-xanthine [PMID 28628672]; 5-fluorouracil [PMID 16557594, 16709241, 17982488, 19272435]; Arsenic Trioxide [PMID 17547211]; Butylparaben [PMID 24481588]; Copper [PMID 20971185, 30911355]; Enterolactone [PMID 19167446]; FR900359 [PMID 37730182]; Manganese [PMID 17175027]; Mercury [PMID 17547211]; N-methyl-4-phenylpyridinium [PMID 24810058]; Resveratrol [PMID 15767336, 19167446, 24314921]; T-2 toxin [PMID 34581912]; Vincristine [PMID 23649840]; Zinc deficiency [PMID 16979875, 22171008]; all-trans-retinoic acid [PMID 16574167, 33167477]; antimony(0) [PMID 17547211]; antimycin A [PMID 33512557]; aristolochic acid A [PMID 33212167]; arsenite(3-) [PMID 18929588, 31646340, 32406909]; benzo[a]pyrene [PMID 17942131, 19770486, 20064835, 20504355, 21632981, 22316170 and 1 more].
CCNB2 is affected by benzo[a]pyrene diol epoxide I [PMID 20382639, 26238291]; beta-naphthoflavone [PMID 32858204]; bis(2-chloroethyl) sulfide [PMID 25102026]; bisphenol A [PMID 16474171, 19490990, 20826375, 24534842, 25181051, 26063408 and 8 more]; butyric acid [PMID 34581912]; cadmium atom [PMID 21120746, 31646340, 35301059]; calcitriol [PMID 21592394]; cannabidiol [PMID 36519830]; carbamazepine [PMID 25979313]; chelator [PMID 30911355]; chlorpromazine [PMID 15924885]; chromium atom [PMID 17547211]; cisplatin [PMID 21858171, 27392435, 27514524]; cobalt dichloride [PMID 19320972, 19376846, 24386269]; copper(II) oxide [PMID 22077320]; copper(II) sulfate [PMID 19549813]; coumestrol [PMID 19167446]; cyclosporin A [PMID 17942131, 20106945, 21632981, 25562108]; deguelin [PMID 33512557]; dexamethasone [PMID 28628672]; diallyl trisulfide [PMID 34995734]; dibutyl phthalate [PMID 17361019, 21266533, 28973377]; dinophysistoxin 2 [PMID 21512803]; dipotassium bis[mu-tartrato(4-)]diantimonate(2-) trihydrate [PMID 17547211]; dorsomorphin [PMID 27188386].
CCNB2 is affected by doxorubicin [PMID 30031762]; emodin [PMID 16045814]; equol [PMID 16865672]; fenpyroximate [PMID 33512557]; folic acid [PMID 24657277]; fulvestrant [PMID 19016759, 21980073, 31646340]; genistein [PMID 16474171, 16865672, 18214933, 18847459, 22228119]; hydrogen peroxide [PMID 20044591]; indometacin [PMID 28628672]; irinotecan [PMID 15956246, 20097248]; isoflavones [PMID 17374662]; leflunomide [PMID 24136188, 28988120]; leptomycin B [PMID 20803015]; lithium chloride [PMID 15711924, 17440966]; lucanthone [PMID 21148553]; manganese(II) chloride [PMID 17175027]; menadione [PMID 20044591]; metformin [PMID 29309887]; methamphetamine [PMID 25290377, 28341135]; methotrexate [PMID 24657277]; nickel atom [PMID 19031421]; nickel dichloride [PMID 17547211]; okadaic acid [PMID 21512803]; paclitaxel [PMID 29309887]; palbociclib [PMID 22869556, 28620137].
CCNB2 is affected by phenylmercury acetate [PMID 26272509, 27188386]; phorbol 13-acetate 12-myristate [PMID 16979875, 19031421]; picoxystrobin [PMID 33512557]; piroxicam [PMID 21858171]; polychlorobiphenyl [PMID 16474171]; potassium dichromate [PMID 17547211]; progesterone [PMID 18070364, 21795739, 23012394]; propanal [PMID 26079696]; pyrimidifen [PMID 33512557]; quercetin [PMID 21632981, 27514524]; reactive oxygen species [PMID 25800948]; rotenone [PMID 33512557]; sirolimus [PMID 19016759]; sulforaphane [PMID 31838189]; sunitinib [PMID 31533062]; tacrolimus hydrate [PMID 16574167]; tebufenpyrad [PMID 33512557]; temozolomide [PMID 31758290]; testosterone [PMID 21592394]; tetrachloroethene [PMID 19031421]; thifluzamide [PMID 33512557]; titanium dioxide [PMID 23825117]; trabectedin [PMID 15961672]; trichostatin A [PMID 23770000]; troglitazone [PMID 19140230].
CCNB2 is affected by tunicamycin [PMID 22378314]; valproic acid [PMID 23179753, 25979313, 27188386, 28001369]; zoledronic acid [PMID 24714768].
CCNB2 is in a complex with G3BP1.